Curated chemical-gene interactions, Comparative Toxicogenomics Database (part 7 of 16)
Organism: Mus musculus

- [NFE2L2 protein affects the susceptibility to the compound] which affects the expression of LGALS12 mRNA (PMID 30529165)
- [NFE2L2 protein affects the susceptibility to the compound] which affects the expression of LGALS3 mRNA (PMID 30529165)
- [the compound deficiency co-treated with Blood Glucose deficiency] results in increased expression of LGALS3 mRNA (PMID 19640911)
- [NFE2L2 protein affects the susceptibility to the compound] which affects the expression of LGI3 mRNA (PMID 30529165)
- [NFE2L2 protein affects the susceptibility to the compound] which affects the expression of LGMN mRNA (PMID 30529165)
- [NFE2L2 protein affects the susceptibility to the compound] which affects the expression of LIF mRNA (PMID 30529165)
- the compound deficiency promotes the reaction [LIF protein affects the reaction NANOG mRNA] (PMID 26723917)
- the compound deficiency promotes the reaction [LIF protein affects the reaction ZFP42 mRNA] (PMID 26723917)
- [NFE2L2 protein affects the susceptibility to the compound] which affects the expression of LIFR mRNA (PMID 30529165)
- [the compound deficiency co-treated with Blood Glucose deficiency] results in increased expression of LILRB4A mRNA (PMID 19640911)
- [NFE2L2 protein affects the susceptibility to the compound] which affects the expression of LIMCH1 mRNA (PMID 30529165)
- LINC01588 mRNA inhibits the reaction [[the compound deficiency co-treated with Blood Glucose deficiency] results in decreased expression of WWP2 protein] (PMID 35258167)
- LINC01588 mRNA inhibits the reaction [[the compound deficiency co-treated with Blood Glucose deficiency] results in increased expression of SEPTIN4 protein] (PMID 35258167)
- LINC01588 mRNA inhibits the reaction [[the compound deficiency co-treated with Blood Glucose deficiency] results in increased secretion of TNF protein] (PMID 35258167)
- [the compound deficiency co-treated with Blood Glucose deficiency] results in decreased expression of LINC01588 mRNA (PMID 35258167)
- [NFE2L2 protein affects the susceptibility to the compound] which affects the expression of LITAF mRNA (PMID 30529165)
- [sulforaphane affects the susceptibility to the compound] which affects the expression of LMF2 mRNA (PMID 30529165)
- [NFE2L2 protein affects the susceptibility to the compound] which affects the expression of LMO2 mRNA (PMID 30529165)
- [NFE2L2 protein affects the susceptibility to the compound] which affects the expression of LOX mRNA (PMID 30529165)
- [NFE2L2 protein affects the susceptibility to the compound] which affects the expression of LPAR3 mRNA (PMID 30529165)
- [NFE2L2 protein affects the susceptibility to the compound] which affects the expression of LPCAT1 mRNA (PMID 30529165)
- [NFE2L2 protein affects the susceptibility to the compound] which affects the expression of LPCAT2 mRNA (PMID 30529165)
- [NFE2L2 protein affects the susceptibility to the compound] which affects the expression of LRAT mRNA (PMID 30529165)
- [NFE2L2 protein affects the susceptibility to the compound] which affects the expression of LRG1 mRNA (PMID 30529165)
- [sulforaphane affects the susceptibility to the compound] which affects the expression of LRP1 mRNA (PMID 30529165)
- [NFE2L2 protein affects the susceptibility to the compound] which affects the expression of LRP12 mRNA (PMID 30529165)
- [NFE2L2 protein affects the susceptibility to the compound] which affects the expression of LRP4 mRNA (PMID 30529165)
- [NFE2L2 protein affects the susceptibility to the compound] which affects the expression of LRRC17 mRNA (PMID 30529165)
- [NFE2L2 protein affects the susceptibility to the compound] which affects the expression of LRRC59 mRNA (PMID 30529165)
- [NFE2L2 protein affects the susceptibility to the compound] which affects the expression of LRRN3 mRNA (PMID 30529165)
- [NFE2L2 protein affects the susceptibility to the compound] which affects the expression of LSG1 mRNA (PMID 30529165)
- [NFE2L2 protein affects the susceptibility to the compound] which affects the expression of LSM4 mRNA (PMID 30529165)
- [sulforaphane affects the susceptibility to the compound] which affects the expression of LTA4H mRNA (PMID 30529165)
- [NFE2L2 protein affects the susceptibility to the compound] which affects the expression of LTB mRNA (PMID 30529165)
- [NFE2L2 protein affects the susceptibility to the compound] which affects the expression of LTB4R1 mRNA (PMID 30529165)
- [NFE2L2 protein affects the susceptibility to the compound] which affects the expression of LTBP3 mRNA (PMID 30529165)
- [NFE2L2 protein affects the susceptibility to the compound] which affects the expression of LTBP4 mRNA (PMID 30529165)
- [NFE2L2 protein affects the susceptibility to the compound] which affects the expression of LTV1 mRNA (PMID 30529165)
- the compound inhibits the reaction [the compound deficiency results in increased expression of LUC7L2 mRNA] (PMID 22629407)
- [NFE2L2 protein affects the susceptibility to the compound] which affects the expression of LXN mRNA (PMID 30529165)
- [NFE2L2 protein affects the susceptibility to the compound] which affects the expression of LY86 mRNA (PMID 30529165)
- LY96 results in increased susceptibility to [the compound deficiency co-treated with Blood Glucose deficiency] (PMID 28063877)
- [NFE2L2 protein affects the susceptibility to the compound] which affects the expression of LYAR mRNA (PMID 30529165)
- [NFE2L2 protein affects the susceptibility to the compound] which affects the expression of LYPD2 mRNA (PMID 30529165)
- [NFE2L2 protein affects the susceptibility to the compound] which affects the expression of LYVE1 mRNA (PMID 30529165)
- [NFE2L2 protein affects the susceptibility to the compound] which affects the expression of LZIC mRNA (PMID 30529165)
- [NFE2L2 protein affects the susceptibility to the compound] which affects the expression of MACF1 mRNA (PMID 30529165)
- [NFE2L2 protein affects the susceptibility to the compound] which affects the expression of MAD2L2 mRNA (PMID 30529165)
- [NFE2L2 protein affects the susceptibility to the compound] which affects the expression of MAFB mRNA (PMID 30529165)
- [NFE2L2 protein affects the susceptibility to the compound] which affects the expression of MAFF mRNA (PMID 30529165)
- [NFE2L2 protein affects the susceptibility to the compound] which affects the expression of MAFK mRNA (PMID 30529165)
- [NFE2L2 protein affects the susceptibility to the compound] which affects the expression of MAK16 mRNA (PMID 30529165)
- [NFE2L2 protein affects the susceptibility to the compound] which affects the expression of MAL2 mRNA (PMID 30529165)
- [NFE2L2 protein affects the susceptibility to the compound] which affects the expression of MAMDC2 mRNA (PMID 30529165)
- the compound inhibits the reaction [the compound deficiency results in decreased expression of MANF mRNA] (PMID 22629407)
- [NFE2L2 protein affects the susceptibility to the compound] which affects the expression of MAOB mRNA (PMID 30529165)
- Octreotide inhibits the reaction [[[the compound deficiency co-treated with Blood Glucose deficiency] co-treated with [the compound co-treated with Blood Glucose]] results in decreased expression of MAP1LC3B protein] (PMID 35307376)
- [[the compound deficiency co-treated with Blood Glucose deficiency] co-treated with [the compound co-treated with Blood Glucose]] results in decreased expression of MAP1LC3B protein (PMID 35307376)
- SIRT1 promotes the reaction [SNHG12 mRNA promotes the reaction [Octreotide inhibits the reaction [[[the compound deficiency co-treated with Blood Glucose deficiency] co-treated with [the compound co-treated with Blood Glucose]] results in decreased expression of MAP1LC3B protein]]] (PMID 35307376)
- SNHG12 mRNA promotes the reaction [Octreotide inhibits the reaction [[[the compound deficiency co-treated with Blood Glucose deficiency] co-treated with [the compound co-treated with Blood Glucose]] results in decreased expression of MAP1LC3B protein]] (PMID 35307376)
- YAP1 promotes the reaction [SNHG12 mRNA promotes the reaction [Octreotide inhibits the reaction [[[the compound deficiency co-treated with Blood Glucose deficiency] co-treated with [the compound co-treated with Blood Glucose]] results in decreased expression of MAP1LC3B protein]]] (PMID 35307376)
- [NFE2L2 protein affects the susceptibility to the compound] which affects the expression of MAP3K2 mRNA (PMID 30529165)
- [sulforaphane affects the susceptibility to the compound] which affects the expression of MAP3K6 mRNA (PMID 30529165)
- [NFE2L2 protein affects the susceptibility to the compound] which affects the expression of MAP4K2 mRNA (PMID 30529165)
- the compound inhibits the reaction [the compound deficiency results in increased expression of MAP4K5 mRNA] (PMID 22629407)
- epigallocatechin gallate inhibits the reaction [[the compound deficiency co-treated with Blood Glucose deficiency] results in increased phosphorylation of MAPK1 protein] (PMID 34740634)
- [the compound deficiency co-treated with Blood Glucose deficiency] results in increased phosphorylation of MAPK1 protein (PMID 34740634)
- [the compound deficiency co-treated with Glucose deficiency] results in increased phosphorylation of MAPK1 protein (PMID 19228841, 19303870, 24682241)
- Resveratrol inhibits the reaction [[the compound deficiency co-treated with Glucose deficiency] results in increased phosphorylation of MAPK1 protein] (PMID 24682241)
- SOD1 protein inhibits the reaction [[the compound deficiency co-treated with Glucose deficiency] results in increased phosphorylation of MAPK1 protein] (PMID 19228841)
- [NFE2L2 protein affects the susceptibility to the compound] which affects the expression of MAPK10 mRNA (PMID 30529165)
- epigallocatechin gallate inhibits the reaction [[the compound deficiency co-treated with Blood Glucose deficiency] results in increased phosphorylation of MAPK3 protein] (PMID 34740634)
- [the compound deficiency co-treated with Blood Glucose deficiency] results in increased phosphorylation of MAPK3 protein (PMID 34740634)
- [the compound deficiency co-treated with Glucose deficiency] results in increased phosphorylation of MAPK3 protein (PMID 19228841, 19303870, 24682241)
- Resveratrol inhibits the reaction [[the compound deficiency co-treated with Glucose deficiency] results in increased phosphorylation of MAPK3 protein] (PMID 24682241)
- SOD1 protein inhibits the reaction [[the compound deficiency co-treated with Glucose deficiency] results in increased phosphorylation of MAPK3 protein] (PMID 19228841)
- [sulforaphane affects the susceptibility to the compound] which affects the expression of MAPKAPK2 mRNA (PMID 30529165)
- [NFE2L2 protein affects the susceptibility to the compound] which affects the expression of MAPRE2 mRNA (PMID 30529165)
- [NFE2L2 protein affects the susceptibility to the compound] which affects the expression of MAPT mRNA (PMID 30529165)
- the compound inhibits the reaction [the compound deficiency results in increased expression of MARCHF5 mRNA] (PMID 22629407)
- [NFE2L2 protein affects the susceptibility to the compound] which affects the expression of MARCKSL1 mRNA (PMID 30529165)
- [NFE2L2 protein affects the susceptibility to the compound] which affects the expression of MARF1 mRNA (PMID 30529165)
- [NFE2L2 protein affects the susceptibility to the compound] which affects the expression of MATN4 mRNA (PMID 30529165)
- MB protein affects the transport of the compound (PMID 10468637)
- [NFE2L2 protein affects the susceptibility to the compound] which affects the expression of MB mRNA (PMID 30529165)
- [NFE2L2 protein affects the susceptibility to the compound] which affects the expression of MBD1 mRNA (PMID 30529165)
- [NFE2L2 protein affects the susceptibility to the compound] which affects the expression of MBLAC2 mRNA (PMID 30529165)
- [NFE2L2 protein affects the susceptibility to the compound] which affects the expression of MBOAT2 mRNA (PMID 30529165)
- [NFE2L2 protein affects the susceptibility to the compound] which affects the expression of MCEE mRNA (PMID 30529165)
- [NFE2L2 protein affects the susceptibility to the compound] which affects the expression of MCTP2 mRNA (PMID 30529165)
- [NFE2L2 protein affects the susceptibility to the compound] which affects the expression of MCUB mRNA (PMID 30529165)
- [NFE2L2 protein affects the susceptibility to the compound] which affects the expression of MDM2 mRNA (PMID 30529165)
- [NFE2L2 protein affects the susceptibility to the compound] which affects the expression of MECR mRNA (PMID 30529165)
- [NFE2L2 protein affects the susceptibility to the compound] which affects the expression of MEDAG mRNA (PMID 30529165)
- [NFE2L2 protein affects the susceptibility to the compound] which affects the expression of MEF2C mRNA (PMID 30529165)
- [NFE2L2 protein affects the susceptibility to the compound] which affects the expression of MEGF9 mRNA (PMID 30529165)
- [NFE2L2 protein affects the susceptibility to the compound] which affects the expression of MEOX2 mRNA (PMID 30529165)
- [NFE2L2 protein affects the susceptibility to the compound] which affects the expression of MET mRNA (PMID 30529165)
- the compound inhibits the reaction [the compound deficiency results in increased expression of METAP2 mRNA] (PMID 22629407)
- [NFE2L2 protein affects the susceptibility to the compound] which affects the expression of METTL1 mRNA (PMID 30529165)
- [NFE2L2 protein affects the susceptibility to the compound] which affects the expression of METTL22 mRNA (PMID 30529165)
- [NFE2L2 protein affects the susceptibility to the compound] which affects the expression of METTL24 mRNA (PMID 30529165)
- [NFE2L2 protein affects the susceptibility to the compound] which affects the expression of MEX3B mRNA (PMID 30529165)
- [NFE2L2 protein affects the susceptibility to the compound] which affects the expression of MFAP3L mRNA (PMID 30529165)
- [the compound deficiency co-treated with Blood Glucose deficiency] results in increased expression of MFF protein (PMID 23867156)
- [Blood Glucose deficiency co-treated with the compound deficiency] results in decreased expression of MFN2 protein (PMID 28477916)
- genipin inhibits the reaction [[Blood Glucose deficiency co-treated with the compound deficiency] results in decreased expression of MFN2 protein] (PMID 28477916)
- [NFE2L2 protein affects the susceptibility to the compound] which affects the expression of MFSD10 mRNA (PMID 30529165)
- [NFE2L2 protein affects the susceptibility to the compound] which affects the expression of MFSD2A mRNA (PMID 30529165)
- [NFE2L2 protein affects the susceptibility to the compound] which affects the expression of MGST2 mRNA (PMID 30529165)
- [NFE2L2 protein affects the susceptibility to the compound] which affects the expression of MIA mRNA (PMID 30529165)
- [NFE2L2 protein affects the susceptibility to the compound] which affects the expression of MIF mRNA (PMID 30529165)
- [NFE2L2 protein affects the susceptibility to the compound] which affects the expression of MIPOL1 mRNA (PMID 30529165)
- [sulforaphane affects the susceptibility to the compound] which affects the expression of MIR142 mRNA (PMID 30529165)
- MIR144 mRNA inhibits the reaction [[the compound deficiency co-treated with Glucose deficiency] results in increased expression of NQO1 mRNA] (PMID 29457851)
- MIR144 mRNA inhibits the reaction [[the compound deficiency co-treated with Glucose deficiency] results in increased expression of SMARCA4 mRNA] (PMID 29457851)
- MIR144 mRNA inhibits the reaction [[the compound deficiency co-treated with Glucose deficiency] results in increased expression of SMARCA4 protein] (PMID 29457851)
- [MIR144 mRNA results in decreased expression of SMARCA4 protein] affects the susceptibility to [the compound deficiency co-treated with Glucose deficiency] (PMID 29457851)
- [the compound deficiency co-treated with Glucose deficiency] results in decreased expression of MIR144 mRNA (PMID 29457851)
- [Glucose deficiency co-treated with the compound deficiency] results in decreased expression of MIR186 mRNA (PMID 33759271)
- MIR210 mRNA results in decreased susceptibility to [the compound deficiency co-treated with Glucose deficiency] (PMID 23108914)
- [NFE2L2 protein affects the susceptibility to the compound] which affects the expression of MIR22HG mRNA (PMID 30529165)
- MIR34C promotes the reaction [the compound results in decreased expression of SIRT1 mRNA] (PMID 35848756)
- MIR34C promotes the reaction [the compound results in decreased expression of SIRT1 protein] (PMID 35848756)
- MIR34C promotes the reaction [the compound results in decreased expression of SOD1 protein] (PMID 35848756)
- MIR34C promotes the reaction [the compound results in decreased expression of SOD2 mRNA] (PMID 35848756)
- MIR34C promotes the reaction [the compound results in decreased expression of SOD2 protein] (PMID 35848756)
- MIR34C promotes the reaction [the compound results in increased expression of NOX4 mRNA] (PMID 35848756)
- MIR34C promotes the reaction [the compound results in increased expression of NOX4 protein] (PMID 35848756)
- MIR34C promotes the reaction [the compound results in increased expression of NPPA mRNA] (PMID 35848756)
- MIR34C promotes the reaction [the compound results in increased expression of NPPB mRNA] (PMID 35848756)
- [the compound deficiency co-treated with Blood Glucose deficiency] results in decreased expression of MIR761 protein (PMID 23867156)
- the compound inhibits the reaction [the compound deficiency results in increased expression of MKI67 mRNA] (PMID 22629407)
- [NFE2L2 protein affects the susceptibility to the compound] which affects the expression of MKI67IP mRNA (PMID 30529165)
- [NFE2L2 protein affects the susceptibility to the compound] which affects the expression of MKNK2 mRNA (PMID 30529165)
- [NFE2L2 protein affects the susceptibility to the compound] which affects the expression of MLANA mRNA (PMID 30529165)
- [NFE2L2 protein affects the susceptibility to the compound] which affects the expression of MLKL mRNA (PMID 30529165)
- [NFE2L2 protein affects the susceptibility to the compound] which affects the expression of MLLT3 mRNA (PMID 30529165)
- [NFE2L2 protein affects the susceptibility to the compound] which affects the expression of MLPH mRNA (PMID 30529165)
- [NFE2L2 protein affects the susceptibility to the compound] which affects the expression of MLXIPL mRNA (PMID 30529165)
- [NFE2L2 protein affects the susceptibility to the compound] which affects the expression of MMD mRNA (PMID 30529165)
- [NFE2L2 protein affects the susceptibility to the compound] which affects the expression of MMP12 mRNA (PMID 30529165)
- [NFE2L2 protein affects the susceptibility to the compound] which affects the expression of MMP14 mRNA (PMID 30529165)
- [NFE2L2 protein affects the susceptibility to the compound] which affects the expression of MMP15 mRNA (PMID 30529165)
- [NFE2L2 protein affects the susceptibility to the compound] which affects the expression of MMP19 mRNA (PMID 30529165)
- MMP2 protein affects the susceptibility to [Phenylephrine co-treated with the compound deficiency] (PMID 16980344)
- [the compound deficiency co-treated with Blood Glucose deficiency] results in increased expression of MMP2 protein (PMID 22436003)
- [NFE2L2 protein affects the susceptibility to the compound] which affects the expression of MMP3 mRNA (PMID 30529165)
- [NFE2L2 protein affects the susceptibility to the compound] which affects the expression of MMP8 mRNA (PMID 30529165)
- N-(oxo-5,6-dihydrophenanthridin-2-yl)-N,N-dimethylacetamide hydrochloride inhibits the reaction [[the compound deficiency co-treated with Blood Glucose deficiency] results in increased expression of MMP9 protein] (PMID 18468597)
- [the compound deficiency co-treated with Blood Glucose deficiency] results in increased activity of MMP9 protein (PMID 16806698)
- [the compound deficiency co-treated with Blood Glucose deficiency] results in increased expression of MMP9 protein (PMID 18468597, 22436003)
- [the compound deficiency co-treated with Glucose deficiency] results in increased expression of MMP9 mRNA (PMID 24682241)
- [the compound deficiency co-treated with Glucose deficiency] results in increased expression of MMP9 protein (PMID 24682241)
- Quercetin inhibits the reaction [[the compound deficiency co-treated with Blood Glucose deficiency] results in increased activity of MMP9 protein] (PMID 16806698)
- Resveratrol inhibits the reaction [[the compound deficiency co-treated with Glucose deficiency] results in increased expression of MMP9 mRNA] (PMID 24682241)
- Resveratrol inhibits the reaction [[the compound deficiency co-treated with Glucose deficiency] results in increased expression of MMP9 protein] (PMID 24682241)
- U 0126 inhibits the reaction [[the compound deficiency co-treated with Glucose deficiency] results in increased expression of MMP9 mRNA] (PMID 24682241)
- U 0126 inhibits the reaction [[the compound deficiency co-treated with Glucose deficiency] results in increased expression of MMP9 protein] (PMID 24682241)
- [NFE2L2 protein affects the susceptibility to the compound] which affects the expression of MNAT1 mRNA (PMID 30529165)
- [NFE2L2 protein affects the susceptibility to the compound] which affects the expression of MNDAL mRNA (PMID 30529165)
- [NFE2L2 protein affects the susceptibility to the compound] which affects the expression of MOB3B mRNA (PMID 30529165)
- [sulforaphane affects the susceptibility to the compound] which affects the expression of MOB4 mRNA (PMID 30529165)
- [NFE2L2 protein affects the susceptibility to the compound] which affects the expression of MORC4 mRNA (PMID 30529165)
- [sulforaphane affects the susceptibility to the compound] which affects the expression of MOSMO mRNA (PMID 30529165)
- the compound inhibits the reaction [the compound deficiency results in increased expression of MPP2 mRNA] (PMID 22629407)
- [NFE2L2 protein affects the susceptibility to the compound] which affects the expression of MPP3 mRNA (PMID 30529165)
- [NFE2L2 protein affects the susceptibility to the compound] which affects the expression of MPPE1 mRNA (PMID 30529165)
- [NFE2L2 protein affects the susceptibility to the compound] which affects the expression of MPST mRNA (PMID 30529165)
- [NFE2L2 protein affects the susceptibility to the compound] which affects the expression of MPZL3 mRNA (PMID 30529165)
- [NFE2L2 protein affects the susceptibility to the compound] which affects the expression of MRE11A mRNA (PMID 30529165)
- [NFE2L2 protein affects the susceptibility to the compound] which affects the expression of MRPL12 mRNA (PMID 30529165)
- [sulforaphane affects the susceptibility to the compound] which affects the expression of MRPL13 mRNA (PMID 30529165)
- [NFE2L2 protein affects the susceptibility to the compound] which affects the expression of MRPL17 mRNA (PMID 30529165)
- [sulforaphane affects the susceptibility to the compound] which affects the expression of MRPL28 mRNA (PMID 30529165)
- [NFE2L2 protein affects the susceptibility to the compound] which affects the expression of MRPL37 mRNA (PMID 30529165)
- [NFE2L2 protein affects the susceptibility to the compound] which affects the expression of MRPL45 mRNA (PMID 30529165)
- [NFE2L2 protein affects the susceptibility to the compound] which affects the expression of MRPL52 mRNA (PMID 30529165)
- [NFE2L2 protein affects the susceptibility to the compound] which affects the expression of MRPL54 mRNA (PMID 30529165)
- [NFE2L2 protein affects the susceptibility to the compound] which affects the expression of MRPL9 mRNA (PMID 30529165)
- [NFE2L2 protein affects the susceptibility to the compound] which affects the expression of MRPS10 mRNA (PMID 30529165)
- [NFE2L2 protein affects the susceptibility to the compound] which affects the expression of MRPS18B mRNA (PMID 30529165)
- [NFE2L2 protein affects the susceptibility to the compound] which affects the expression of MRPS22 mRNA (PMID 30529165)
- [NFE2L2 protein affects the susceptibility to the compound] which affects the expression of MRPS27 mRNA (PMID 30529165)
- [NFE2L2 protein affects the susceptibility to the compound] which affects the expression of MRS2 mRNA (PMID 30529165)
- [NFE2L2 protein affects the susceptibility to the compound] which affects the expression of MS4A1 mRNA (PMID 30529165)
- [NFE2L2 protein affects the susceptibility to the compound] which affects the expression of MS4A4B mRNA (PMID 30529165)
- [NFE2L2 protein affects the susceptibility to the compound] which affects the expression of MS4A6C mRNA (PMID 30529165)
- [NFE2L2 protein affects the susceptibility to the compound] which affects the expression of MS4A6D mRNA (PMID 30529165)
- [NFE2L2 protein affects the susceptibility to the compound] which affects the expression of MSMO1 mRNA (PMID 30529165)
- [NFE2L2 protein affects the susceptibility to the compound] which affects the expression of MSR1 mRNA (PMID 30529165)
- [NFE2L2 protein affects the susceptibility to the compound] which affects the expression of MSRB2 mRNA (PMID 30529165)
- [NFE2L2 protein affects the susceptibility to the compound] which affects the expression of MT1 mRNA (PMID 30529165)
- [N-(oxo-5,6-dihydrophenanthridin-2-yl)-N,N-dimethylacetamide hydrochloride co-treated with [the compound deficiency co-treated with Blood Glucose deficiency]] results in increased expression of MT1 mRNA (PMID 19640911)
- [NFE2L2 protein affects the susceptibility to the compound] which affects the expression of MT2 mRNA (PMID 30529165)
- [NFE2L2 protein affects the susceptibility to the compound] which affects the expression of MTBP mRNA (PMID 30529165)
- the compound inhibits the reaction [the compound deficiency results in decreased expression of MTHFD1 mRNA] (PMID 22629407)
- [NFE2L2 protein affects the susceptibility to the compound] which affects the expression of MTHFD1L mRNA (PMID 30529165)
- [NFE2L2 protein affects the susceptibility to the compound] which affects the expression of MTHFD2 mRNA (PMID 30529165)
- the compound inhibits the reaction [the compound deficiency results in increased expression of MTHFD2 mRNA] (PMID 22629407)
- [sulforaphane affects the susceptibility to the compound] which affects the expression of MTMR10 mRNA (PMID 30529165)
- the compound inhibits the reaction [the compound deficiency results in increased expression of MTMR3 mRNA] (PMID 22629407)
- [Blood Glucose deficiency co-treated with the compound deficiency] results in increased phosphorylation of MTOR protein (PMID 29560022)
- HU 308 inhibits the reaction [[Blood Glucose deficiency co-treated with the compound deficiency] results in increased phosphorylation of MTOR protein] (PMID 29560022)
- iodopravadoline inhibits the reaction [peoniflorin inhibits the reaction [[Blood Glucose deficiency co-treated with the compound deficiency] results in increased phosphorylation of MTOR protein]] (PMID 29560022)
- iodopravadoline promotes the reaction [[Blood Glucose deficiency co-treated with the compound deficiency] results in increased phosphorylation of MTOR protein] (PMID 29560022)
- peoniflorin inhibits the reaction [[Blood Glucose deficiency co-treated with the compound deficiency] results in increased phosphorylation of MTOR protein] (PMID 29560022)
- [NFE2L2 protein affects the susceptibility to the compound] which affects the expression of MTRR mRNA (PMID 30529165)
- [NFE2L2 protein affects the susceptibility to the compound] which affects the expression of MTUS1 mRNA (PMID 30529165)
- [NFE2L2 protein affects the susceptibility to the compound] which affects the expression of MUC1 mRNA (PMID 30529165)
- NFE2L2 protein affects the reaction [the compound results in increased secretion of MUC5AC protein] (PMID 30529165)
- NFE2L2 protein affects the reaction [sulforaphane inhibits the reaction [the compound results in increased secretion of MUC5AC protein]] (PMID 30529165)
- [NFE2L2 protein affects the susceptibility to the compound] which affects the secretion of MUC5AC protein (PMID 30529165)
- sulforaphane inhibits the reaction [the compound results in increased secretion of MUC5AC protein] (PMID 30529165)
- [NFE2L2 protein affects the susceptibility to the compound] which affects the expression of MUP1 mRNA (PMID 30529165)
- [NFE2L2 protein affects the susceptibility to the compound] which affects the expression of MXRA8 mRNA (PMID 30529165)
- [NFE2L2 protein affects the susceptibility to the compound] which affects the expression of MYB mRNA (PMID 30529165)
- [NFE2L2 protein affects the susceptibility to the compound] which affects the expression of MYBBP1A mRNA (PMID 30529165)
- [NFE2L2 protein affects the susceptibility to the compound] which affects the expression of MYBL1 mRNA (PMID 30529165)
- [NFE2L2 protein affects the susceptibility to the compound] which affects the expression of MYBPHL mRNA (PMID 30529165)
- Acetylcysteine inhibits the reaction [the compound deficiency results in increased expression of MYC protein] (PMID 38295844)
- [NFE2L2 protein affects the susceptibility to the compound] which affects the expression of MYC mRNA (PMID 30529165)
- [NFE2L2 protein affects the susceptibility to the compound] which affects the expression of MYCL mRNA (PMID 30529165)
- [NFE2L2 protein affects the susceptibility to the compound] which affects the expression of MYCT1 mRNA (PMID 30529165)
- [NFE2L2 protein affects the susceptibility to the compound] which affects the expression of MYD88 mRNA (PMID 30529165)
- N-(N-(3,5-difluorophenacetyl)alanyl)phenylglycine tert-butyl ester inhibits the reaction [the compound deficiency results in increased expression of MYD88 protein] (PMID 24223152)
- [NFE2L2 protein affects the susceptibility to the compound] which affects the expression of MYH10 mRNA (PMID 30529165)

Compound: Oxygen (MeSH D010100)
